superpathway of menaquinol-9 biosynthesis

Source: MetaCyc pathway diagram

Processes:
1. chorismate <=> isochorismate
   catalysed by: VibC; isochorismate synthase; salicylate synthase; MenF; MenF (needs or is activated by Mg2+) (inhibited by L-dithiothreitol, N-ethylmaleimide, 2-mercaptoethanol); DhbC; EntC; PchA; isochorismate synthase [chloroplast]
2. H+ + isochorismate + 2-oxoglutarate => CO2 + 2-succinyl-5-enolpyruvoyl-6-hydroxy-3-cyclohexene-1-carboxylate
   catalysed by: MenD; 2-succinyl-5-enolpyruvyl-6-hydroxy-3-cyclohexene-1-carboxylate synthase; MenD (needs or is activated by Mg2+, Mn2+, thiamine diphosphate) (inhibited by tetrahydrothiamine diphosphate); AT1G68890 [chloroplast]
3. 2-succinyl-5-enolpyruvoyl-6-hydroxy-3-cyclohexene-1-carboxylate => (1R,6R)-6-hydroxy-2-succinylcyclohexa-2,4-diene-1-carboxylate + pyruvate
   catalysed by: AT1G68890 [chloroplast]; MenH
4. (1R,6R)-6-hydroxy-2-succinylcyclohexa-2,4-diene-1-carboxylate => H2O + 2-succinylbenzoate
   catalysed by: MenC; AT1G68890 [chloroplast]; O-succinylbenzoate synthase
5. 2-succinylbenzoate + coenzyme A + ATP => diphosphate + AMP + 4-(2'-carboxyphenyl)-4-oxobutyryl-CoA
   catalysed by: MenE (needs or is activated by Mg2+) (inhibited by diethylpyrocarbonate, Fe2+, Hg2+); MenE; O-succinylbenzoate-CoA ligase
6. 4-(2'-carboxyphenyl)-4-oxobutyryl-CoA + H+ => 1,4-dihydroxy-2-naphthoyl-CoA + H2O
   catalysed by: MenB; MenB (needs or is activated by hydrogencarbonate) (inhibited by nitrate, 1,4-dihydroxy-2-naphthoyl-CoA)
7. H2O + 1,4-dihydroxy-2-naphthoyl-CoA => H+ + 2-carboxy-1,4-naphthoquinol + coenzyme A
   catalysed by: 1,4-dihydroxy-2-naphthoyl-CoA hydrolase; MenI; AT1G68890 [chloroplast]; DHNA-CoA thioesterase [peroxisome]
8. 7 IPP + geranyl diphosphate => all-trans-nonaprenyl diphosphate + 7 diphosphate
   catalysed by: SdsA
9. all-trans-nonaprenyl diphosphate + 2-carboxy-1,4-naphthoquinol + H+ => demethylmenaquinol-9 + diphosphate + CO2
   catalysed by: 1,4-dihydroxy-2-naphthoate:polyprenyltransferase [plasma membrane]
10. demethylmenaquinol-9 + SAM => menaquinol-9 + H+ + SAH
   catalysed by: S-adenosylmethionine:2-demethylmenaquinol methyltransferase [plasma membrane]

Identifier: PWY-5845
